Lgr5
Organism: Mus musculus
Protein name: Leucine-rich repeat-containing G protein-coupled receptor 5

Ligands in cell-cell communication lists:
Rspo1 (R-spondin-1): listed by Baccin 2020, Cain 2020, CellTalkDB, ConnectomeDB2025, LIANA mouse consensus, NicheNet v1, Skelly 2018, Yuzwa 2016; inferred from the human pair; secreted ligand; curators' verdict: not expressed; PMID 21693646, 21727895
Rspo2 (R-spondin-2): listed by Baccin 2020, Cain 2020, CellTalkDB, ConnectomeDB2025, LIANA mouse consensus, NicheNet v1, OmniPath ligrecextra, Skelly 2018; stimulation; secreted ligand; curators' verdict: correct; PMID 21693646, 21727895, 29769720
Rspo3 (R-spondin-3): listed by Baccin 2020, Cain 2020, CellTalkDB, ConnectomeDB2025, LIANA mouse consensus, NicheNet v1, OmniPath ligrecextra, Skelly 2018; stimulation; secreted ligand; curators' verdict: correct; PMID 21693646, 21727895, 21693640, 29405118, 29769720
Rspo4 (R-spondin-4): listed by Baccin 2020, Cain 2020, CellTalkDB, ConnectomeDB2025, NicheNet v1, OmniPath ligrecextra, Skelly 2018; inferred from the human pair; stimulation; secreted ligand; curators' verdict: not expressed; PMID 21693646, 21727895
Wnt3a (Protein Wnt-3a): listed by ConnectomeDB2025, LIANA mouse consensus; inferred from the human pair; PMID 22473993
B1ASC1: listed by OmniPath ligrecextra; stimulation; PMID 21693646, 23809763, 23756651, 24349440